EC 2.4.1.69: type 1 galactoside alpha-(1,2)-fucosyltransferase (BRENDA) (part 4 of 4)
Reaction: GDP-beta-L-fucose + beta-D-galactosyl-(1->3)-N-acetyl-beta-D-glucosaminyl-R = GDP + alpha-L-fucosyl-(1->2)-beta-D-galactosyl-(1->3)-N-acetyl-beta-D-glucosaminyl-R

Subunits:
- 1 * 55000, SDS-PAGE; Sus scrofa [Thurin 1995]
- two enzyme species of 55000 Da and 60000 Da detected by SDS-PAGE; Sus scrofa [Beyer 1980a]
- x * 50000, enzyme from serum, SDS-PAGE under reducing conditions; Homo sapiens [Sarnesto 1990, Sarnesto 1992]
- x * 59000, His-tagged isoform FUT6, calculated from amino acid sequence; Arabidopsis thaliana [Wu 2010]
- x * 59000, calculated from amino acid sequence; Escherichia coli [Engels 2014]
- x * 60000, His-tagged isoforms FUt4.1 and FUT6, SDS-PAGE; Arabidopsis thaliana [Wu 2010]
- x * 61000, His-tagged isoform FUT4.1, calculated from amino acid sequence; Arabidopsis thaliana [Wu 2010]
- x * 65000, enzyme from gastric mucosa, SDS-PAGE; Homo sapiens [Masutani 1995]
- x * 70000, recombinant, His- and pro-protein-tagged enzyme, SDS-PAGE; Escherichia coli [Engels 2014]
- dimer (gel filtration, 2 * 60000 Da); Escherichia coli [Li 2008a]
- dimer (under non-reducing conditions, SDS-PAGE); Caenorhabditis elegans [Zheng 2008]
- homodimer (2 * 60000, GST-tagged enzyme, SDS-PAGE); Escherichia coli [Pettit 2010]
- homodimer (2 * 61000, calculated from amino acid sequence); Escherichia coli [Pettit 2010]
- monomer (1 * 55000 under reducing and non-reducing conditions, 1 * 57000 under reducing conditions, SDS-PAGE); Caenorhabditis elegans [Zheng 2008]
- multimer (x * 65000, SDS-PAGE); Homo sapiens [Masutani 1995]
- tetramer (under non-reducing conditions, SDS-PAGE); Caenorhabditis elegans [Zheng 2008]
- trimer (under non-reducing conditions, SDS-PAGE); Caenorhabditis elegans [Zheng 2008]

Molecular weight:
- 110000 Da (dimer, under non-reducing conditions, SDS-PAGE); Caenorhabditis elegans [Zheng 2008]
- 120000 Da (gel filtration); Escherichia coli [Pettit 2010]
- 148000 Da (gel filtration); Homo sapiens [Sarnesto 1990]
- 150000 Da (gel filtration); Homo sapiens [Sarnesto 1992]
- 158000 Da (gel filtration); Homo sapiens [Kyprianou 1990a, Kyprianou 1990b]
- 175000 Da (trimer, under non-reducing conditions, SDS-PAGE); Caenorhabditis elegans [Zheng 2008]
- 320000 Da (gel filtration); Homo sapiens [Masutani 1995]
- 50000 Da (x * 50000, enzyme from serum, SDS-PAGE under reducing conditions); Homo sapiens [Sarnesto 1990, Sarnesto 1992]
- 55000 Da (1 * 55000, SDS-PAGE); Sus scrofa [Thurin 1995]
- 55000 Da (monomer, under reducing and non-reducing conditions, SDS-PAGE); Caenorhabditis elegans [Zheng 2008]
- 57000 Da (monomer, under reducing conditions, SDS-PAGE); Caenorhabditis elegans [Zheng 2008]
- 59000 Da (x * 59000, His-tagged isoform FUT6, calculated from amino acid sequence); Arabidopsis thaliana [Wu 2010]
- 59000 Da (x * 59000, calculated from amino acid sequence); Escherichia coli [Engels 2014]
- 60000 Da (2 * 60000, GST-tagged enzyme, SDS-PAGE); Escherichia coli [Pettit 2010]
- 60000 Da (SDS-PAGE); Escherichia coli [Li 2008a]
- 60000 Da (x * 60000, His-tagged isoforms FUt4.1 and FUT6, SDS-PAGE); Arabidopsis thaliana [Wu 2010]
- 61000 Da (2 * 61000, calculated from amino acid sequence); Escherichia coli [Pettit 2010]
- 61000 Da (x * 61000, His-tagged isoform FUT4.1, calculated from amino acid sequence); Arabidopsis thaliana [Wu 2010]
- 65000 Da (x * 65000, enzyme from gastric mucosa, SDS-PAGE); Homo sapiens [Masutani 1995]
- 66000 Da (SDS-PAGE); Escherichia coli [Li 2008b]
- 70000 Da (x * 70000, recombinant, His- and pro-protein-tagged enzyme, SDS-PAGE); Escherichia coli [Engels 2014]
- 75000-80000 Da (gel filtration); Sus scrofa [Beyer 1980a]

pH optimum:
- 5.8 (soluble enzyme); Rattus norvegicus [Karaivanova 1996]
- 6; Homo sapiens [Scudder 1981]
- 6 (membrane-bound enzyme); Rattus norvegicus [Karaivanova 1996]
- 6-8 (enzyme from ovarian tumor); Homo sapiens [Chandrasekaran 1996]
- 6.4 (cacodylate-HCl buffer); Bos taurus [Basu 1975]
- 6.5-7; Homo sapiens [Kyprianou 1990a, Kyprianou 1990b]
- 6.5-7.5; Escherichia coli [Pettit 2010]
- 6.8-8; Homo sapiens [Chou 1977]
- 6.9; Dictyostelium discoideum [Trinchera 1996]
- 7 (assay at); Escherichia coli [Li 2008a]
- 7 (enzyme from plasma and gastric mucosa); Homo sapiens [Masutani 1995]
- 7-7.5 (L-galactosyltransferase activity); Arabidopsis thaliana [Ohashi 2019]
- 7.2 (enzyme from bone marrow); Homo sapiens [Pacuszka 1974]
- 7.2-7.6 (recombinant enzyme); Homo sapiens [Chandrasekaran 1996]
- 7.5 (assay at); Homo sapiens [Chandrasekaran 2007]
- 7.5 (enzyme from serum); Homo sapiens [Pacuszka 1974]
- 7.6; Escherichia coli [Engels 2014]

pH range:
- 6-7.6 (pH 6.0: 15% of maximal activity, pH 6.4: 59.2% of maximal activity, pH 6.8: 84.8% of maximal activity, pH 7.2-7.6: maximal activity, recombinant enzyme); Homo sapiens [Chandrasekaran 1996]
- 6.5-7.8 (pH 6.5: about 70% of maximal activity, pH 7.8: about 65% of maximal activity, enzyme from bone marrow); Homo sapiens [Pacuszka 1974]
- 7-8; Escherichia coli [Engels 2014]

Temperature optimum:
- 20-25 °C (L-galactosyltransferase activity); Arabidopsis thaliana [Ohashi 2019]
- 23 °C; Dictyostelium discoideum [Trinchera 1996]
- 25 °C (at pH 6.0); Homo sapiens [Scudder 1981]
- 37 °C (assay at); Escherichia coli [Li 2008a]

Temperature range:
- 16-30 °C (16°C: 61% of maximal activity, 30°C: 62% of maximal activity); Dictyostelium discoideum [Trinchera 1996]
- 40 °C (no L-galactosyltransferase activity above); Arabidopsis thaliana [Ohashi 2019]

pI:
- 6.2 (calculated from amino acid sequence); Escherichia coli [Engels 2014]

Thermal stability:
- 100 °C (complete inhibition by heating at 100°C); Dictyostelium discoideum [Trinchera 1996]
- 27 °C (at 27°C in 50 mM Tris-HCl buffer pH 7.6, the enzyme shows a half -life of 57 h); Escherichia coli [Engels 2014]

Stability:
- freezing and thawing has no effect; Homo sapiens [Scudder 1981]

Storage:
- -20°C, 50 mM Tris-HCl buffer pH 7.6, 2 months, 30% loss of activity; Escherichia coli [Engels 2014]
- -20°C, stable for at least 3 months; Homo sapiens [Scudder 1981]
- 4°C, enzyme loses half of its original activity after 36 h; Canis lupus familiaris [Grollman 1966]

Cloning:
- cloning of gene FTB and FTC; Rattus norvegicus [Bureau 2001]
- enzyme is stably transfected into Chinese hamster ovary cells; Homo sapiens [Prieto 1997]
- expressed as full-length protein with and without a C-terminal HPC4-epitope tag in human 293T cells; Caenorhabditis elegans [Zheng 2008]
- expressed as GST fusion protein in Escherichia coli BL21 (DE3); Escherichia coli [Li 2008b]
- expressed in COS-7 cells; Homo sapiens [Tao 2012]
- expressed in Escherichia coli BL21(DE3) and JM109 (DE3) cells; Escherichia coli [Engels 2014]
- expressed in Nicotiana tabacum BY2 cells; Arabidopsis thaliana [Wu 2010]
- expressed in Sus scrofa; Homo sapiens [Zeyland 2014]
- expression in COS-7 cells; Mus musculus [Domino 1997]
- expression in Escherichia coli; Bacteroides fragilis [Chin 2017]
- expression in NIH 3T3 cells; Homo sapiens [Yan 2003]
- expression in Schizosaccharomyces pombe; Arabidopsis thaliana [Ohashi 2019]
- expression of fut1, fut2, and sec1 genes in COS-7 cells; Sus scrofa [Beyer 1980b]
- full length enzyme and truncated enzyme missing the first 27 amino acid residues from the N-terminus, comprising the cytoplasmic and transmembrane domains; Rattus norvegicus [Sherwood 2001]
- porcine endothelial cell line transfected with human alpha(1,2)-fucosyltransferase cDNA; Homo sapiens [Sepp 1997]
- subcloned in CHO-K1 cells; Homo sapiens [Silva 2010]
- subcloned in COS-7 or CHOP cells (Chinese hamster ovary cells transformed with Polyoma large T antigen); Sus scrofa [Christiansen 2009]
- the GST-tagged enzyme is expressed in Escherichia coli BL21(DE3) cells; Escherichia coli [Pettit 2010]
- the transcription start site of FUT1 changes during differentiation of the erythroid lineage. The tissue-specific and stage-specific expression of the FUT1 are regulated by three distinct promoters. The 5'-flanking region of exon 2 consists of repetitive sequences. The start site of exon 2 is within the long terminal repeat. The repetitive sequences may play a role in the expression of the FUT1; Homo sapiens [Koda 1998]
- the wbsJ gene is overexpressed in Escherichia coli BL21 as a fusion protein with glutathione S-transferase (GST) at its N-terminus; Escherichia coli [Li 2008a]
- transfection of Chinese hamster ovary cells; Rattus norvegicus [Bureau 2001]
- transfection of the mouse Fut1 and Fut2, and human FUT1 genes into human ovarian carcinoma-derived RMG-1 cells results in 2030fold increases in cellular alpha1,2-fucosyltransferase activity, and in alteration of the glycolipid composition, including not only fucosylated products, but also precursor glycolipids; Mus musculus, Homo sapiens [Iwamori 2005]

Purification:
- enzyme from gastric mucosa; Homo sapiens [Masutani 1995]
- enzyme from plasma; Homo sapiens [Kyprianou 1990a]
- enzyme from serum; Homo sapiens [Sarnesto 1990, Sarnesto 1992]
- glutathione Sepharose column chromatography and Superdex 200 gel filtration; Escherichia coli [Pettit 2010]
- GST-WbsJ fusion protein is purified to homogeneity via GST affinity chromatography followed by gel filtration; Escherichia coli [Li 2008a]
- Ni2+-NTA column chromatography; Escherichia coli [Engels 2014]
- partial; Homo sapiens [Chandrasekaran 2002]
- purification from plasma; Homo sapiens [Kyprianou 1990b]

Application:
- analysis (determination of GDP-L-fucose:galactoside 2'-fucosyltransferase in human serum employing o-nitrophenyl-beta-D-galactopyranoside, phenyl-2-acetamido-2-deoxy-3-O-beta-D-galactopyranosyl-alpha-D-galactopyranoside, or phenyl beta-D-thiogalactopyranoside as acceptors. The method can simultaneously monitor possible competing reactions which may interfere with determination of alpha-2-L-fucosyltransferase activity); Homo sapiens [Dicioccio 1980]
- medicine (FUT1 can efficiently prevent the synthesis of slex antigens in hepatocarcinoma and colon carcinoma cells and their interaction with activated endothelia. The FUT-EGFP gene transfer approach would be expected to decrease or even suppress the initial vascular arrest of tumor cells and may provide a basis for the development of antimetastatic gene therapy); Homo sapiens [Mathieu 2004]
- medicine (alpha-galactosidase and alpha-1,2-fucosyltransferase can inhibit the expression of Gal-alpha-1,3-Gal synergistically, leading to stronger resistance of xenograft against cytolysis mediated by natural antibodies and complements. It implies a practical significance of combined transgenic strategy with alpha galactosidase and alpha-1,2-fucosyltransferase); Homo sapiens [Yan 2003]
- medicine (co-expression of the enzyme with 1,3-galactosyltransferase leads to a considerable reduction of the alpha-Gal antigen level on the surface of cells and a decrease of xenotransplant immunogenicity); Homo sapiens [Zeyland 2014]
- medicine (involvement of alpha 1-2-fucosyltransferase I (FUT1) and surface-expressed Lewis(y) (CD174) in first endothelial cell-cell contacts during angiogenesis is shown); Homo sapiens [Moehler 2008]
- medicine (it is shown that human alpha(1,2)-fucosyltransferase activity is remarkably decreased (40-90%) in human gastric cancer and may serve as a potential tumor marker); Homo sapiens [Chandrasekaran 2007]
- medicine (sequence variations in the proximal promoter region of FUT2 in several human populations is studied. In African populations, two SNPs (17606C>T and 17721T>G) with intermediate frequency that affected the promoter activity in vitro with a cell type-specific pattern are found); Homo sapiens [Soejima 2008]
- medicine (systematic sequence analysis of the human FUT2 gene in healthy chinese and caucasian subjects identifies 18 sequence variations in the FUT2 gene, and 6 are novel); Homo sapiens [Yip 2007]
- medicine (tumor marker for human gastric cancer, down regulation of alpha1,2-fucosyltransferase activity is associated with human gastric tumorigenesis); Homo sapiens [Chandrasekaran 2007]
- medicine (using nude mice subcutaneously xenotransplanted with parental or FUT1-transduced hepatocarcinoma cells HepG2 it is shown that FUT1 displays a strong antitumorigenicity due to a defect in tumor vascularization); Homo sapiens [Mathieu 2007]
- synthesis (fast and efficient synthesis of a novel homologous series of L-fucosylated trisaccharides using the alpha-(1->2)-L-galactosyltransferase); Helix pomatia [Scheppokat 2003]
- synthesis (introduction of the WcfB gene plus the genes for guanosine 5'-diphosphate-L-fucose biosynthetic enzymes allows the lacZ-deleted Escherichia coli to produce 2-fucosyllactose. By fedbatch fermentation, 15.4 g/l (extracellular concentration) of 2-fucosyllactose can be obtained (yield of 0.858 g/g lactose and productivity of 0.530 g/l/h)); Bacteroides fragilis [Chin 2017]
- synthesis (large-scale synthesis of H-antigen oligosaccharides by expressing Helicobacter pylori alpha1,2-fucosyltransferase in metabolically engineered Escherichia coli cells); Helicobacter pylori [Drouillard 2006]

Names used:
- a-(1->/2)-L-GalT; Helix pomatia [Scheppokat 2003]
- alpha (1,2)fucosyltransferase; Homo sapiens [Chandrasekaran 2007]
- alpha (1,2)fucosyltransferase 2; Homo sapiens [Soejima 2008]
- alpha (1,2)fucosyltransferase I; Homo sapiens [Mathieu 2007]
- alpha 1, 2-fucosyltransferase 1; Homo sapiens [Gao 2014]
- alpha(1,2)-fucosyltransferase; Homo sapiens [Isozaki 2014, Che 2016]
- alpha(1,2)-fucosyltransferase-I; Homo sapiens [Mathieu 2004]
- alpha(1,2)fucosyltransferase; Arabidopsis thaliana [Wu 2010]
- alpha(1,2)fucosyltransferase I; Homo sapiens [Moehler 2008]
- alpha-(1,2)-fucosyltransferase; Homo sapiens [Tao 2012]
- alpha-(1->/2)-L-galactosyltransferase; Helix pomatia [Scheppokat 2003]
- alpha-1,2-fucosyltransferase; Homo sapiens, Escherichia coli [Yan 2003, Shao 2003, Silva 2010]
- alpha-2-fucosyltransferase; Chlorocebus sabaeus, Homo sapiens, Xenopus tropicalis, Pongo pygmaeus, Hylobates lar, Hylobates agilis, Macaca fascicularis, Bos taurus, Mus musculus, Rattus norvegicus, Sus scrofa, Oryctolagus cuniculus, Pan troglodytes, Gorilla gorilla [Abrantes 2009]
- alpha1,2-FT; Caenorhabditis elegans [Zheng 2008]
- alpha1,2-fucosyltransferase; Escherichia coli, Homo sapiens [Li 2008a, Zeyland 2014, Engels 2014]
- alpha1,2-FucT; Homo sapiens, Escherichia coli [Nilsson 2006, Li 2008b, Engels 2014]
- alpha1,2fucosyltransferase; Escherichia coli, Caenorhabditis elegans, Chlorocebus sabaeus, Homo sapiens, Xenopus tropicalis, Pongo pygmaeus, Hylobates lar, Hylobates agilis, Macaca fascicularis, Bos taurus, Mus musculus, Rattus norvegicus, Sus scrofa, Oryctolagus cuniculus, Pan troglodytes, Gorilla gorilla [Li 2008b, Zheng 2008, Abrantes 2009, Christiansen 2009]
- alpha1->2-fucosyltransferase; Escherichia coli [Pettit 2010]
- alpha1->2-FucT; Escherichia coli [Pettit 2010]
- alpha2-fucosyltransferase (dual function as beta3-galactosyltransferase/alpha2-fucosyltransferase); Dictyostelium discoideum [Wang 2009]
- alpha2FT; Chlorocebus sabaeus, Homo sapiens, Xenopus tropicalis, Pongo pygmaeus, Hylobates lar, Hylobates agilis, Macaca fascicularis, Bos taurus, Mus musculus, Rattus norvegicus, Sus scrofa, Oryctolagus cuniculus, Pan troglodytes, Gorilla gorilla [Abrantes 2009]
- At2g03220; Arabidopsis thaliana [Ohashi 2019]
- CE2FT-2; Caenorhabditis elegans [Zheng 2008]
- CE2FT-2 (gene encoding an alpha1,2fucosyltransferase without activity towards Galbeta-O-p-nitrophenol or Galalpha-O-p-nitrophenol); Caenorhabditis elegans [Zheng 2008]
- FTA; Rattus norvegicus [Bureau 2001]
- Ftb; Rattus norvegicus [Bureau 2001]
- fucosyltransferase; Homo sapiens [Hazra 2008]
- fucosyltransferase 1; Homo sapiens [Isozaki 2014]
- fucosyltransferase 2; Homo sapiens [Serpa 2004, Meng 2007, Yip 2007, Silva 2010]
- FUT1; Rattus norvegicus, Homo sapiens, Xenopus tropicalis, Chlorocebus sabaeus, Bos taurus, Mus musculus, Sus scrofa, Oryctolagus cuniculus, Pan troglodytes, Gorilla gorilla, Arabidopsis thaliana [Bureau 2001, Mathieu 2004, Iwamori 2005, Sepp 1997, Mathieu 2007, Moehler 2008, Abrantes 2009, Isozaki 2014, Gao 2014, Che 2016, Ohashi 2019]
- FUT1 (isoform); Homo sapiens [Tao 2012]
- FUT2; Rattus norvegicus, Homo sapiens, Hylobates lar, Chlorocebus sabaeus, Bos taurus, Sus scrofa, Oryctolagus cuniculus, Pan troglodytes, Pongo pygmaeus, Gorilla gorilla, Monodelphis domestica [Bureau 2001, Serpa 2004, Park 2005, Holgersson 2006, Thorven 2005, Meng 2007, Soejima 2008, Yip 2007, Silva 2010, Abrantes 2009, Hazra 2008, Carlsson 2009]
- FUT2 (a FUT2-like gene sequence in opossum is found); Monodelphis domestica [Abrantes 2009]
- FUT2 (isoform); Homo sapiens [Tao 2012]
- FUT4; Mus musculus [Jasper 2011]
- FUT4.1 (isoform); Arabidopsis thaliana [Wu 2010]
- FUT6 (isoform); Arabidopsis thaliana [Wu 2010]
- futC; Helicobacter pylori, Homo sapiens [Drouillard 2006, Nilsson 2006]
- galactoside 2-alpha-L-fucosyltransferase 1; Rattus norvegicus [Bureau 2001]
- galactoside 2-alpha-L-fucosyltransferase 2; Rattus norvegicus [Bureau 2001]
- MFUT-I; Mus musculus [Iwamori 2005]
- MFUT-II; Mus musculus [Iwamori 2005]
- pgtA; Dictyostelium discoideum [Wang 2009]
- Sec1; Chlorocebus sabaeus, Pongo pygmaeus, Homo sapiens, Hylobates agilis, Macaca fascicularis, Bos taurus, Mus musculus, Rattus norvegicus, Sus scrofa, Oryctolagus cuniculus [Abrantes 2009, Christiansen 2009]
- WbgL; Escherichia coli [Engels 2014]
- WbiQ; Escherichia coli [Pettit 2010]
- WbsJ; Escherichia coli [Shao 2003, Li 2008a, Li 2008b]
- WbsJ (gene encoding an alpha1,2fucosyltransferase in Escherichia coli with a broad substrate specificity); Escherichia coli [Li 2008b]
- wbwK; Escherichia coli [Li 2008b]
- wbwK (gene encoding an alpha1,2fucosyltransferase in Escherichia coli which is only active with substrates containing the Galbeta1,3GalNAcalpha-structure (T-antigen) to form H-type 3 blood group antigen (Fucalpha1,2Galbeta1,3GalNAcalpha-OR) but not with Galbeta-OMe); Escherichia coli [Li 2008b]
- WcfB; Bacteroides fragilis [Chin 2017]

References:
[Scudder 1981] Scudder, P.R.; Chantler, E.N. Glycosyltransferases of the human cervical epithelium. I. Characterization of a beta-galactoside alpha-2-L-fucosyltransferase and the identification of a beta-N-acetylglucosaminide alpha-3-L-fucosyltransferase (1981), Biochim. Biophys. Acta, 660, 128-135.
[Beyer 1980a] Beyer, T.A.; Sadler, J.E.; Hill, R.L. Purification to homogeneity of H blood group beta-galactoside alpha 1->2 fucosyltransferase from porcine submaxillary gland (1980), J. Biol. Chem., 255, 5364-5372.
[Beyer 1980b] Beyer, T.A.; Hill, R.L. Enzymatic properties of the beta-galactoside alpha 1->2 fucosyltransferase from porcine submaxillary gland (1980), J. Biol. Chem., 255, 5373-5379.
[Kyprianou 1990a] Kyprianou, P.; Betteridge, A.; Donald, A.S.R.; Watkins, W.M. Purification of the blood group H gene associated alpha-2-L-fucosyltransferase from human plasma (1990), Glycoconjugate J., 7, 573-588.
[Basu 1975] Basu, S.; Basu, M.; Chien, J.L. Enzymatic synthesis of a blood group H-related glycosphingolipid by an alpha-fucosyltransferase from bovine spleen (1975), J. Biol. Chem., 250, 2956-2962.
[Grollman 1966] Grollman, A.P. GDP-L-fucose:lactose fucosyltransferase from mammary gland (1966), Methods Enzymol., 8, 351-353.
[Sarnesto 1990] Sarnesto, A.; Koehlin, T.; Thurin, J.; Blaszczyk-Thurin, M. Purification of Hgene-encoded beta-galactoside alpha 1->2 fucosyltransferase from human serum (1990), J. Biol. Chem., 265, 15067-15075.
[Sarnesto 1992] Sarnesto, A.; Koehlin, T.; Hindsgaul, O.; Thurin, J.; Blaszczyk-Thurin, M. Purification of the secretor-type beta-galactoside alpha 1->2-fucosyltransferase from human serum (1992), J. Biol. Chem., 267, 2737-2744.
[Pacuszka 1974] Pacuszka, T.; Koscielak, J. alpha 1->2 Fucosyltransferase of human bone marrow (1974), FEBS Lett., 41, 348-351.
[Chou 1977] Chou, T.H.; Murphy, C.; Kessel, D. Selective inhibition of a plasma fucosyltransferase by N-ethylmaleimide (1977), Biochem. Biophys. Res. Commun., 74, 1001-1006.
[Thurin 1995] Thurin, J.; Blaszczyk-Thurin, M. Porcine submaxillary gland GDP-L-fucose: beta-D-galactoside alpha-2-L-fucosyltransferase is likely a counterpart of the human Secretor gene-encoded blood group transferase (1995), J. Biol. Chem., 270, 26577-26580.
[Sherwood 2001] Sherwood, A.L.; Stroud, M.R.; Levery, S.B.; Holmes, E.H. An amino acid region at the N-terminus of rat hepatoma alpha1->2 fucosyltransferase modulates enzyme activity and interaction with lipids: strong preference for glycosphingolipids containing terminal Galbeta1->3GalNAc-structures (2001), Biochemistry, 40, 5708-5719.
[Prieto 1997] Prieto, P.A.; Larsen, R.D.; Cho, M.; Rivera, H.N.; Shilatifard, A.; Lowe, J.B.; Cummings, R.D.; Smith, D.F. Expression of human H-type alpha1,2-fucosyltransferase encoding for blood group H(O) antigen in Chinese hamster ovary cells. Evidence for preferential fucosylation and truncation of polylactosamine sequences (1997), J. Biol. Chem., 272, 2089-2097.
[Domino 1997] Domino, S.E.; Hiraiwa, N.; Lowe, J.B. Molecular cloning, chromosomal assignment and tissue-specific expression of a murine alpha-(1,2)fucosyltransferase expressed in thymic and epididymal epithelial cells (1997), Biochem. J., 327, 105-115.
[Masutani 1995] Masutani, H.; Kimura, H. Purification and characterization of secretory-type GDP-L-fucose:beta-D-galactoside 2-alpha-L-fucosyltransferase from human gastric mucosa (1995), J. Biochem., 118, 541-545.
[Karaivanova 1996] Karaivanova, V.; Mookerjea, S.; Hunt, D.; Nagpurkar, A. Characterization and purification of fucosyltransferases from the cytosol of rat colon (1996), Int. J. Biochem. Cell Biol., 28, 165-174.
[Chandrasekaran 2002] Chandrasekaran, E.V.; Chawda, R.; Locke, R.D.; Piskorz, C.F.; Matta, K.L. Biosynthesis of the carbohydrate antigenic determinants, Globo H, blood group H, and Lewis b: a role for prostate cancer cell alpha1,2-L-fucosyltransferase (2002), Glycobiology, 12, 153-162.
[Trinchera 1996] Trinchera, M.; Bozzaro, S. Dictyostelium cytosolic fucosyltransferase synthesizes H type 1 trisaccharide in vitro (1996), FEBS Lett., 395, 68-72.
[Koda 1998] Koda, Y.; Soejima, M.; Kimura, H. Changing transcription start sites in H-type alpha(1,2)fucosyltransferase gene (FUT1) during differentiation of the human erythroid lineage (1998), Eur. J. Biochem., 256, 379-387.
[Chandrasekaran 1996] Chandrasekaran, E.V.; Jain, R.K.; Larsen, R.D.; Wlasichuk, K.; Matta, K.L. Characterization of the specificities of human blood group H gene-specified alpha1,2-L-fucosyltransferase toward sulfated/sialylated/fucosylated acceptors: evidence for an inverse relationship between alpha1,2-L-fucosylation of Gal and alpha1,6-L-fucosylation of asparagine-linked GlcNAc (1996), Biochemistry, 35, 8914-8924.
[Bureau 2001] Bureau, V.; Marionneau, S.; Cailleau-Thomas, A.; Le Moullac-Vaidye, B.; Liehr, T.; Le Pendu, J. Comparison of the three rat GDP-L-fucose:beta-D-galactoside 2-alpha-L-fucosyltransferases FTA, FTB and FTC (2001), Eur. J. Biochem., 268, 1006-1019.
[Yan 2003] Yan, J.L.; Yu, L.Y.; Guo, L.H. Human alpha galactosidase and alpha 1,2 fucosyltransferase concordantly inhibit xenoreactivity of NIH 3T3 cells with human serum (2003), Acta Pharmacol. Sin., 24, 878-884.
[Mathieu 2004] Mathieu, S.; Prorok, M.; Benoliel, A.M.; Uch, R.; Langlet, C.; Bongrand, P.; Gerolami, R.; El-Battari, A. Transgene expression of alpha(1,2)-fucosyltransferase-I (FUT1) in tumor cells selectively inhibits sialyl-lewis x expression and binding to E-selectin without affecting synthesis of sialyl-Lewis a or binding to P-selectin (2004), Am. J. Pathol., 164, 371-383.
[Serpa 2004] Serpa, J.; Mendes, N.; Reis, C.A.; Santos Silva, L.F.; Almeida, R.; Le Pendu, J.; David, L. Two new FUT2 (fucosyltransferase 2 gene) missense polymorphisms, 739G-->A and 839T-->C, are partly responsible for non-secretor status in a Caucasian population from Northern Portugal (2004), Biochem. J., 383, 469-474.
[Iwamori 2005] Iwamori, M.; Tanaka, K.; Kubushiro, K.; Lin, B.; Kiguchi, K.; Ishiwata, I.; Tsukazaki, K.; Nozawa, S. Alterations in the glycolipid composition and cellular properties of ovarian carcinoma-derived RMG-1 cells on transfection of the alpha1,2-fucosyltransferase gene (2005), Cancer Sci., 96, 26-30.
[Shao 2003] Shao, J.; Li, M.; Jia, Q.; Lu, Y.; Wang, P.G. Sequence of Escherichia coli O128 antigen biosynthesis cluster and functional identification of an alpha-1,2-fucosyltransferase (2003), FEBS Lett., 553, 99-103.
[Sepp 1997] Sepp, A.; Skacel, P.; Lindstedt, T.; Lechler, R.I. Expression of alpha(1,3)galactose and other type 2 oligosaccharide structures in a porcine endothelial cell line transfected with human alpha(1,2)-fucosyltransferase cDNA (1997), J. Biol. Chem., 272, 23104-23110.
[Drouillard 2006] Drouillard, S.; Driguez, H.; Samain, E. Large-scale synthesis of H-antigen oligosaccharides by expressing Helicobacter pylori alpha1,2-fucosyltransferase in metabolically engineered Escherichia coli cells (2006), Angew. Chem., 45, 1778-1780.
[Park 2005] Park, K.U.; Song, J.; Han, K.S.; Kim, J.Q. The fusion allele of the FUT2 (secretor type alpha(1,2)-fucosyltransferase) gene at a high frequency and a new se385 allele in a Korean population (2005), Ann. Hematol., 84, 656-660.
[Scheppokat 2003] Scheppokat, A.M.; Bretting, H.; Thiem, J. Fast and efficient synthesis of a novel homologous series of L-fucosylated trisaccharides using the Helix pomatia alpha-(1->2)-L-galactosyltransferase (2003), Carbohydr. Res., 338, 2083-2090.
[Holgersson 2006] Holgersson, J.; Loefling, J. Glycosyltransferases involved in type 1 chain and Lewis antigen biosynthesis exhibit glycan and core chain specificity (2006), Glycobiology, 16, 584-593.
[Chandrasekaran 2007] Chandrasekaran, E.V.; Xue, J.; Piskorz, C.; Locke, R.D.; Toth, K.; Slocum, H.K.; Matta, K.L. Potential tumor markers for human gastric cancer: an elevation of glycan:sulfotransferases and a concomitant loss of alpha1,2-fucosyltransferase activities (2007), J. Cancer Res. Clin. Oncol., 133, 599-611.
[Thorven 2005] Thorven, M.; Grahn, A.; Hedlund, K.O.; Johansson, H.; Wahlfrid, C.; Larson, G.; Svensson, L. A homozygous nonsense mutation (428G-->A) in the human secretor (FUT2) gene provides resistance to symptomatic norovirus (GGII) infections (2005), J. Virol., 79, 15351-15355.
[Nilsson 2006] Nilsson, C.; Skoglund, A.; Moran, A.P.; Annuk, H.; Engstrand, L.; Normark, S. An enzymatic ruler modulates Lewis antigen glycosylation of Helicobacter pylori LPS during persistent infection (2006), Proc. Natl. Acad. Sci. USA, 103, 2863-2868.
[Meng 2007] Meng, D.; Newburg, D.S.; Young, C.; Baker, A.; Tonkonogy, S.L.; Sartor, R.B.; Walker, W.A.; Nanthakumar, N.N. Bacterial symbionts induce a FUT2-dependent fucosylated niche on colonic epithelium via ERK and JNK signaling (2007), Am. J. Physiol. Gastrointest. Liver Physiol., 293, G780-G787.
[Soejima 2008] Soejima, M.; Koda, Y. Distinct single nucleotide polymorphism pattern at the FUT2 promoter among human populations (2008), Ann. Hematol., 87, 19-25.
[Li 2008a] Li, M.; Liu, X.W.; Shao, J.; Shen, J.; Jia, Q.; Yi, W.; Song, J.K.; Woodward, R.; Chow, C.S.; Wang, P.G. Characterization of a novel alpha1,2-fucosyltransferase of Escherichia coli O128:b12 and functional investigation of its common motif (2008), Biochemistry, 47, 378-387.
[Mathieu 2007] Mathieu, S.; Gerolami, R.; Luis, J.; Carmona, S.; Kol, O.; Crescence, L.; Garcia, S.; Borentain, P.; El-Battari, A. Introducing alpha(1,2)-linked fucose into hepatocarcinoma cells inhibits vasculogenesis and tumor growth (2007), Int. J. Cancer, 121, 1680-1689.
[Moehler 2008] Moehler, T.M.; Sauer, S.; Witzel, M.; Andrulis, M.; Garcia-Vallejo, J.J.; Grobholz, R.; Willhauck-Fleckenstein, M.; Greiner, A.; Goldschmidt, H.; Schwartz-Albiez, R. Involvement of alpha 1-2-fucosyltransferase I (FUT1) and surface-expressed Lewis(y) (CD174) in first endothelial cell-cell contacts during angiogenesis (2008), J. Cell. Physiol., 215, 27-36.
[Yip 2007] Yip, S.P.; Lai, S.K.; Wong, M.L. Systematic sequence analysis of the human fucosyltransferase 2 (FUT2) gene identifies novel sequence variations and alleles (2007), Transfusion, 47, 1369-1380.
[Li 2008b] Li, M.; Shen, J.; Liu, X.; Shao, J.; Yi, W.; Chow, C.S.; Wang, P.G. Identification of a new alpha1,2-fucosyltransferase involved in O-antigen biosynthesis of Escherichia coli O86:B7 and formation of H-type 3 blood group antigen (2008), Biochemistry, 47, 11590-11597.
[Zheng 2008] Zheng, Q.; Van Die, I.; Cummings, R.D. A novel alpha1,2-fucosyltransferase (CE2FT-2) in Caenorhabditis elegans generates H-type 3 glycan structures (2008), Glycobiology, 18, 290-302.
[Silva 2010] Silva, L.M.; Carvalho, A.S.; Guillon, P.; Seixas, S.; Azevedo, M.; Almeida, R.; Ruvoen-Clouet, N.; Reis, C.A.; Le Pendu, J.; Rocha, J.; David, L. Infection-associated FUT2 (Fucosyltransferase 2) genetic variation and impact on functionality assessed by in vivo studies (2010), Glycoconj. J., 27, 61-68.
[Wang 2009] Wang, Z.A.; van der Wel, H.; Vohra, Y.; Buskas, T.; Boons, G.J.; West, C.M. Role of a cytoplasmic dual-function glycosyltransferase in O2 regulation of development in Dictyostelium (2009), J. Biol. Chem., 284, 28896-28904.
[Abrantes 2009] Abrantes, J.; Posada, D.; Guillon, P.; Esteves, P.J.; Le Pendu, J. Widespread gene conversion of alpha-2-fucosyltransferase genes in mammals (2009), J. Mol. Evol., 69, 22-31.
[Christiansen 2009] Christiansen, D.; Milland, J.; Dodson, H.C.; Lazarus, B.D.; Sandrin, M.S. The cytoplasmic and transmembrane domains of secretor type alpha1,2fucosyltransferase confer atypical cellular localisation (2009), J. Mol. Recognit., 22, 250-254.
[Hazra 2008] Hazra, A.; Kraft, P.; Selhub, J.; Giovannucci, E.L.; Thomas, G.; Hoover, R.N.; Chanock, S.J.; Hunter, D.J. Common variants of FUT2 are associated with plasma vitamin B12 levels (2008), Nat. Genet., 40, 1160-1162.
[Carlsson 2009] Carlsson, B.; Kindberg, E.; Buesa, J.; Rydell, G.E.; Lidon, M.F.; Montava, R.; Abu Mallouh, R.; Grahn, A.; Rodriguez-Diaz, J.; Bellido, J.; Arnedo, A.; Larson, G.; Svensson, L. The G428A nonsense mutation in FUT2 provides strong but not absolute protection against symptomatic GII.4 Norovirus infection (2009), PLoS ONE, 4, e5593.
[Pettit 2010] Pettit, N.; Styslinger, T.; Mei, Z.; Han, W.; Zhao, G.; Wang, P.G. Characterization of WbiQ: An alpha1->2-fucosyltransferase from Escherichia coli O127:K63(B8), and synthesis of H-type 3 blood group antigen (2010), Biochem. Biophys. Res. Commun., 402, 190-195.
[Jasper 2011] Jasper, M.J.; Care, A.S.; Sullivan, B.; Ingman, W.V.; Aplin, J.D.; Robertson, S.A. Macrophage-derived LIF and IL1B regulate alpha(1,2)fucosyltransferase 2 (Fut2) expression in mouse uterine epithelial cells during early pregnancy (2011), Biol. Reprod., 84, 179-188.
[Wu 2010] Wu, Y.; Williams, M.; Bernard, S.; Driouich, A.; Showalter, A.; Faik, A. Functional identification of two nonredundant Arabidopsis alpha(1,2)fucosyltransferases specific to arabinogalactan proteins (2010), J. Biol. Chem., 285, 13638-13645.
[Tao 2012] Tao, S.; He, Y.; Ying, Y.; Hong, X.; Xu, X.; Zhu, F.; Lv, H.; Yan, L. C35T mutation could slightly decrease the activity of human alpha-(1,2)-fucosyltransferase (2012), Transfus. Clin. Biol., 19, 5-10.
[Zeyland 2014] Zeyland, J.; Wozniak, A.; Gawronska, B.; Juzwa, W.; Jura, J.; Nowak, A.; S?omski, R.; Smorag, Z.; Szalata, M.; Mazurek, U.; Lipinski, D. Double transgenic pigs with combined expression of human alpha1,2-fucosyltransferase and alpha-galactosidase designed to avoid hyperacute xenograft rejection (2014), Arch. Immunol. Ther. Exp., 62, 411-422.
[Isozaki 2014] Isozaki, T.; Ruth, J.H.; Amin, M.A.; Campbell, P.L.; Tsou, P.S.; Ha, C.M.; Haines, G.K.; Edhayan, G.; Koch, A.E. Fucosyltransferase 1 mediates angiogenesis, cell adhesion and rheumatoid arthritis synovial tissue fibroblast proliferation (2014), Arthritis Res. Ther., 16, R28.
[Gao 2014] Gao, N.; Liu, J.; Liu, D.; Hao, Y.; Yan, L.; Ma, Y.; Zhuang, H.; Hu, Z.; Gao, J.; Yang, Z.; Shi, H.; Lin, B. c-Jun transcriptionally regulates alpha 1, 2-fucosyltransferase 1 (FUT1) in ovarian cancer (2014), Biochimie, 107 Pt B, 286-292.
[Engels 2014] Engels, L.; Elling, L. WbgL: A novel bacterial alpha1,2-fucosyltransferase for the synthesis of 2-fucosyllactose (2014), Glycobiology, 24, 170-178.
[Che 2016] Che, Y.; Ren, X.; Xu, L.; Ding, X.; Zhang, X.; Sun, X. Critical involvement of the alpha(1,2)-fucosyltransferase in multidrug resistance of human chronic myeloid leukemia (2016), Oncol. Rep., 35, 3025-3033.
[Dicioccio 1980] Dicioccio, R.A.; Barlow, J.J.; Matta, K.L. Modified procedure for detection of GDP-L-fucose:galactoside 2-fucosyltransferase (1980), Clin. Chim. Acta, 108, 41-48.
[Kyprianou 1990b] Kyprianou, P.; Betteridge, A.; Donald, A.S.; Watkins, W.M. Purification of the blood group H gene associated alpha-2-L-fucosyltransferase from human plasma (1990), Glycoconj. J., 7, 573-588.
[Ohashi 2019] Ohashi, H.; Ohashi, T.; Misaki, R.; Fujiyama, K. Arabidopsis thaliana alpha1,2-l-fucosyltransferase catalyzes the transfer of l-galactose to xyloglucan oligosaccharides (2019), FEBS Lett., 593, 187-194 .
[Chin 2017] Chin, Y.W.; Kim, J.Y.; Kim, J.H.; Jung, S.M.; Seo, J.H. Improved production of 2-fucosyllactose in engineered Escherichia coli by expressing putative alpha-1,2-fucosyltransferase, WcfB from Bacteroides fragilis (2017), J. Biotechnol., 257, 192-198 .